Data on one enzyme class from the literature (BRENDA) (part 2 of 6)
Reaction: ATP + L-tryptophan + tRNATrp = AMP + diphosphate + L-tryptophyl-tRNATrp
Variants in Homo sapiens: V85A/V90A (mutation located at the appended beta1-beta2 hairpin and the AIDQ sequence of TrpRS that switch this enzyme to a tRNA-dependent mode in the tryptophan activation step) [Guo 2007]; V85E (mutation located at the appended beta1-beta2 hairpin and the AIDQ sequence of TrpRS that switch this enzyme to a tRNA-dependent mode in the tryptophan activation step) [Guo 2007]; V85K (mutation located at the appended beta1-beta2 hairpin and the AIDQ sequence of TrpRS that switch this enzyme to a tRNA-dependent mode in the tryptophan activation step, the V85K mutant has barely detectable aminoacylation activity) [Guo 2007]; V85L (mutation located at the appended beta1-beta2 hairpin and the AIDQ sequence of TrpRS that switch this enzyme to a tRNA-dependent mode in the tryptophan activation step, the V85L mutant is able to acylate bovine tRNATrp with very high effciency) [Guo 2007]; V85S (mutation located at the appended beta1-beta2 hairpin and the AIDQ sequence of TrpRS that switch this enzyme to a tRNA-dependent mode in the tryptophan activation step, the mutant shows no activity in the ATP-diphosphate exchange reaction, but retains aminoacylation activity) [Guo 2007]; V90A (mutation located at the appended beta1-beta2 hairpin and the AIDQ sequence of TrpRS that switch this enzyme to a tRNA-dependent mode in the tryptophan activation step, the mutant shows decreased, but visible tryptophan activation activity in the ATP-diphosphate exchange reaction, the V90 mutation enhances the hydrophobic interaction between V85 and I311) [Guo 2007]; V90S (mutation located at the appended beta1-beta2 hairpin and the AIDQ sequence of TrpRS that switch this enzyme to a tRNA-dependent mode in the tryptophan activation step, the mutant shows decreased, but visible tryptophan activation activity in the ATP-diphosphate exchange reaction, the V90 mutation enhances the hydrophobic interaction between V85 and I311) [Guo 2007]; H130R (full-length H130R TrpRS is constitutively active, the mini H130R TrpRS mutant forms disulfide bonds and there are additional functional differences between the full-length and mini forms) [Wakasugi 2010a]; H130R (mutant, constitutively active) [Wakasugi 2010b]; A310W (T2-TrpRS mutant, AMP pocket is blocked, angiostatic activity involves the tryptophan and adenosine pockets) [Zhou 2010a]; G161W (T2-TrpRS mutant, tryptophan pocket is blocked by the bulky indole side chain of the tryptophan introduced at position 161, angiostatic activity involves the tryptophan and adenosine pockets) [Zhou 2010a]
Variants in Homo sapiens: G172M (T2-TrpRS mutant, AMP pocket is blocked, angiostatic activity involves the tryptophan and adenosine pockets) [Zhou 2010a]; Y159A/Q194A (T2-TrpRS mutant, enzyme specific recognition of the indole nitrogen of tryptophan is disrupted, angiostatic activity involves the tryptophan and adenosine pockets) [Zhou 2010a]; A7D (site-directed mutagenesis, the mutant shows reduced induction of TNF-alpha and MIP-1alpha production compared to wild-type) [Ahn 2016]; E11L (site-directed mutagenesis, the mutant shows reduced induction of TNF-alpha and MIP-1alpha production compared to wild-type) [Ahn 2016]; E35G (site-directed mutagenesis, the mutant shows similar induction of TNF-alpha and MIP-1alpha production compared to wild-type) [Ahn 2016]; L10D (site-directed mutagenesis, the mutant shows reduced induction of TNF-alpha and MIP-1alpha production compared to wild-type) [Ahn 2016]; L22G (site-directed mutagenesis, the mutant shows reduced induction of TNF-alpha and MIP-1alpha production compared to wild-type) [Ahn 2016]; L9D (site-directed mutagenesis, the mutant shows reduced induction of TNF-alpha and MIP-1alpha production compared to wild-type) [Ahn 2016]; M42D (site-directed mutagenesis, the mutant shows reduced induction of TNF-alpha and MIP-1alpha production compared to wild-type) [Ahn 2016]; generation of N-terminal 51 amino acid-deleted enzyme WRS mutant (mDELTAN51-WRS). The full-length wild-type enzyme, but not mini-WRS, activates macrophages to prime innate immune responses. The N-terminal 47 aa that are lacking in mini-WRS may be necessary for the correct orientation of the TLR4-MD2 dimers that is required for the activation of downstream signal pathways. Reduced levels of TNF-alpha and MIP-1alpha in culture supernatants of bone marrow derived macrophages treated with WRS enzyme mutants, except for mutant E35G causing slightly increased levels [Ahn 2016]; N152G (site-directed mutagenesis, the mutant shows reduced induction of TNF-alpha and MIP-1alpha production compared to wild-type) [Ahn 2016]; N30G (site-directed mutagenesis, the mutant shows reduced induction of TNF-alpha and MIP-1alpha production compared to wild-type) [Ahn 2016]; Q145G (site-directed mutagenesis, the mutant shows reduced induction of TNF-alpha and MIP-1alpha production compared to wild-type) [Ahn 2016]; T18G (site-directed mutagenesis, the mutant shows reduced induction of TNF-alpha and MIP-1alpha production compared to wild-type) [Ahn 2016]; generation of TrpRS-knockdown OEC-M1 cells by siRNA expression [Lee 2015]
Variants in Homo sapiens: E451Q (site-directed mutagenesis, binds to VE-cadherin like the wild-type, full-length enzyme) [Nakamoto 2016]; K114Q (site-directed mutagenesis, binds to VE-cadherin like the wild-type, full-length enzyme) [Nakamoto 2016]; K153Q (site-directed mutagenesis, the human mini K153Q TrpRS mutant cannot inhibit VEGF-stimulated HUVEC migration and cannot bind to the extracellular domain of VE-cadherin) [Nakamoto 2016]; K418Q (site-directed mutagenesis, binds to VE-cadherin like the wild-type, full-length enzyme) [Nakamoto 2016]; human mini TrpRS lacks the first 47 amino acids [Nakamoto 2016]
Subunits in Homo sapiens: x * 35000, recombinant His-tagged enzyme, expressed in insect cells, SDS-PAGE [Jorgensen 2000]; secondary structure determination and analysis, sequence comparisons, overview [Yang 2006]; TrpRS N-terminal peptide self-assembles in double-helical fibrils in vitro [Paley 2007]; primary and tertiary structure of human TrpRS, overview [Guo 2007]; dimer (method: crystal structure. Dimeric hTrpRS is structurally and functionally asymmetric with half of-the-sites reactivity) [Shen 2008]; homodimer [Hansia 2009]
Molecular weight in Homo sapiens: 35000 Da (x * 35000, recombinant His-tagged enzyme, expressed in insect cells, SDS-PAGE) [Jorgensen 2000]; 53000 Da (determined by SDS-PAGE and Western Blot analysis) [Ghanipour 2009]; 49000 Da (transcript variant of WARS, determined by SDS-PAGE and Western blot analysis) [Hjelm 2010]; 53000 Da (transcript variant of WARS, determined by SDS-PAGE and Western blot analysis) [Hjelm 2010]; 53000 Da [Lee 2015]
pH optimum in Homo sapiens: 9 (exchange assay at) [Jorgensen 2000]; 7.5 (assay at) [Xu 2001, Paley 2007, Shen 2006, Guo 2007]; 7.5 (aminoacylation assay at) [Wakasugi 2007, Nakamoto 2016]; 7.5 (assay at, aminoacylation) [Yang 2006]; 7.5 (aminoacylation assay) [Wakasugi 2010a]
pH range in Homo sapiens: 7.5 (aminoacylation assay) [Wakasugi 2010b]
Temperature optimum in Homo sapiens: 22 °C (exchange assay at, room temperature) [Jorgensen 2000]; 30 °C (assay at) [Xu 2001, Shen 2006, Guo 2007]; 20 °C (about, aminoacylation assay at room temperature) [Wakasugi 2007]; 37 °C (assay at, aminoacylation) [Yang 2006]; 37 °C (assay at) [Paley 2007]; 20 °C (aminoacylation assay) [Wakasugi 2010a, Wakasugi 2010b]; 37 °C (in vivo assay at) [Nakamoto 2016]
Stability in Homo sapiens: tryptamine stabilizes and inhibits the enzyme [Paley 1999]
Crystal structure in Homo sapiens: catalytic fragment, hanging drop method, 0.002 ml protein solution: 8 mg/ml protein, 20 mM Tris-potassium phosphate, pH 6.8, 10 mM MgCl2, 5 mM 2-mercaptoethanol, plus equal volume of reservoir solution: 16% w/v polyethylene glycol 1500, 4% polyehylene glycol 3350, 0.2 M trisodium citrate dihydrate, pH 8.2, plus 0.0005 ml 30% 2-methyl-2,4-pentanediol, 7-10 days, 4°C, proteolytic cleavage of the enzyme into 2 fragments occurs during the crystallization process, X-ray diffraction structure determination at 2.5 A resolution using the MAD method, and analysis [Yu 2004]; crystal structure determination at 2.1 A resolution of the enzyme with a tryptophanyladenylate bound at the active site, cocrystal structure determination at 1.6 A resolution of an active fragment of the enzyme with its cognate amino acid analogue [Yang 2003]; crystals of native mini TrpRS are obtained by hanging-drop vapor diffusion at 4°C, crystal structure of human mini TrpRS is determined at a resolution of 2.3 A [Kise 2004]; structure of full length TrpRS is solved at 2.1 A, structure of mini-TRpRS is solved at 2.0 A [Yang 2004]; purified protein in complex with uncharged tRNA and aminoacylated tRNA in a 1:1 mixture, sitting drop vapour diffusion method, 0.002 ml of protein in 10 mM HEPES, pH 7.5, 20 mM KCl, 0.02% NaN3, and 2 mM 2-mercaptoethanol, addition of 230 mM of TrpRS, 250 mM of tRNATrp, 5 mM tryptophan and 10 mM AMP-PNP, mixed with 0.002 ml reservoir solution containing 2 M ammonium sulfate and 0.1 M HEPES pH 6.9, 4°C, X-ray diffraction structure determination and analysis at 2.9 A resolution, SAD method using a selenium-labeled crystal [Yang 2006]; purified recombinant enzyme in complex with bovine tRNATrp, hanging drop vapor diffusion method, 4°C, 0.002 ml of protein solution containing 8 mg/ml of TrpRS with an equal amount of tRNA, 10 mM ATP, 1 mM Trp, 20 mM K2HPO4, pH 6.8, 10 mM MgCl2, 5 mM 2-mercaptoethanol and 0.5 mM PMSF, mixed with 0.002 ml reservoir solution containing 2 M (NH4)2SO4 and 50 mM HEPES, pH 7.0, 1-2 months, X-ray diffraction structure determination and analysis at 3.0 A resolution, modeling [Shen 2006]; crystal structure of hTrpRS in complexes with Trp, tryptophanamide and ATP and tryptophanyl-AMP, respectively, are all determined at 2.4 A resolution [Shen 2008]
Cloning in Homo sapiens: isozyme hmtTrpRS, DNA and amino acid sequence determination and analysis, expression as C-terminally His-tagged enzyme in Spodoptera frugiperda Sf9 and HighFive BTI-NT-5B1-4 insect cells via baculovirus infection, expression as GFP-fusion protein in human 293 cells [Jorgensen 2000]; determination of regulation involved promoter sequences [Liu 2004]; gene trpS, overexpression in Escherichia coli strain BL21(DE3) derivative as a His-tagged protein [Xu 2001]; overexpression of miniTrpRS in Escherichia coli BL21 [Kise 2004]; expression of His-tagged wild-type and mutant enzymes in Escherichia coli strain BL21(DE3) [Wakasugi 2007]; expression of wild-type and mutant TrpRSs in Escherichia coli [Shen 2006]; gene trpS, enzyme expression in Escherichia coli strain BL21 [Guo 2007]; cDNA fragments of human full-length TrpRS, aa 1-471, mini TrpRS, aa 48-471, and T1 TrpRS, aa 71-471, are separately cloned into the pET20b vector for expression in Escherichia coli BL21DE3 cells [Wakasugi 2010a]; into the vector pET20b for expression in Escherichia coli BL21DE3 cells [Wakasugi 2010b]; protein epitope signature tags, fragments of 144 and 136 amino acids of the 53 kDa slice variant of WARS, are cloned for sequencing and for expression in Escherichia coli cells [Hjelm 2010]; gene WARS, constitutive expression [Ahn 2016]; tryptophanyl-tRNA synthetase (TrpRS) is a 53-kDa protein that consists of 471 amino acids, and a mini-TrpRS (residues 48-471) isoform is produced by alternative splicing, recombinant full-length, mini- or T2-TrpRS are constructed and expressed in OEC-M1 cells lacking endogenous TrpRS activity [Lee 2015]; recombinant expression of wild-type and mutant enzymes in Escherichia coli [Nakamoto 2016]
Purification in Homo sapiens: recombinant from insect cells [Jorgensen 2000]; large sclae, recombinant His-tagged enzyme from Escherichia coli strain BL21(DE3) derivative, 2.5fold, to homogeneity [Xu 2001]; recombinant [Kise 2004]; recombinant His-tagged wild-type and mutant enzymes from Escherichia coli strain BL21(DE3) by nickel affinity chromatography and dialysis, detagged enzyme by anion exchange chromatography, gel filtration, and dialysis [Wakasugi 2007]; the recombinant six-His-tagged proteins are purified on a nickel affinity column [Wakasugi 2010a]; on a nickel affinity column [Wakasugi 2010b]; affinity purified using metal chelating chromatography [Hjelm 2010]; recombinant wild-type and mutant enzymes from Escherichia coli [Nakamoto 2016]
Application in Homo sapiens: medicine (human mini, but not full-length, TrpRS has angiostatic activity) [Wakasugi 2010a]; medicine (TrpRS is differentially expressed in colorectal cancer and thus a potential prognostic marker) [Ghanipour 2009]
Natural substrates and products in Bos taurus: ATP + L-tryptophan + tRNATrp -> ? [Kisselev 1993, Merkulova 1994, Sallafranque 1986]; enzyme might by implicated in regulation of P1,P3-bis(5'-adenosyl)triphosphate/P1,P4-bis(5'-adenosyl)tetraphosphate ratio in the cell [Merkulova 1994]; possibly involved in function other than tRNA aminoacylation [Sallafranque 1986]; ATP + L-tryptophan + tRNATrp -> AMP + diphosphate + L-tryptophyl-tRNATrp [Wakasugi 2010b, Nakamoto 2016]
Substrates and products in Bos taurus: ATP + L-tryptophan + tRNATrp -> AMP + diphosphate + L-tryptophan-tRNATrp [Kisselev 1993, Merkulova 1994, Lemaire 1975, Favorova 1975, Kisselev 1981, Sallafranque 1986, Fournier 1987]; L-tryptophan + ATP + ADP -> P1,P3-bis(5'-adenosyl)triphosphate + ? [Merkulova 1994]; no P1,P4-bis(5'-adenosyl)tetraphosphate synthesis [Merkulova 1994]; P1,P3-bis(5'-adenosyl)triphosphate + L-tryptophan + tRNATrp -> ? [Merkulova 1994]; tryptophan-dependent ATP-diphosphate exchange: tryptophan + ATP + enzyme /Trp-AMP-enzyme + diphosphate [Lemaire 1975, Favorova 1975]; ATP + L-tryptophan + tRNATrp -> AMP + diphosphate + L-tryptophan-tRNATrp (does not activate any natural amino acid except L-tryptophan) [Kisselev 1979]; binding stoichiometry of tRNATrp and tryptophanyl-tRNA synthetase [Fournier 1987]
Cofactors in Bos taurus: ATP [Wakasugi 2010b, Nakamoto 2016]
Metals and ions in Bos taurus: Zn2+ (required) [Kisselev 1993]; Zn2+ (zinc-metalloenzyme, contains 0.9 mol Zn2+ per mol of enzyme) [Kisselev 1981]; Zn2+ [Wakasugi 2010b]; Mg2+ (required) [Nakamoto 2016]
Activators (+) in Bos taurus: heme (R135H/E438A double mutant) [Wakasugi 2010b]; Zn2+ (R135H/E438A double mutant) [Wakasugi 2010b]
Inhibitors (-) in Bos taurus: 2'-O-methyladenosine [Kisselev 1979]; 3'-O-methyl-ATP (ATP-diphosphate exchange, noncompetitive with respect to ATP) [Kisselev 1979]; 3'-O-Methyladenosine (ATP-diphosphate exchange, noncompetitive with respect to ATP) [Kisselev 1979]; 4,5,6,7-Tetrafluorotryptophan [Kisselev 1979]; 5,7-Difluorotryptophan [Kisselev 1979]; 5-hydroxytryptophan (ATP-diphosphate exchange, weak) [Kisselev 1979]; 5-Methyltryptophan (ATP-diphosphate exchange, weak) [Kisselev 1979]; 6-methyltryptophan (ATP-diphosphate exchange, weak) [Kisselev 1979]; 9-(2',3'-Dihydroxypropyl)adenine (S-isomer) [Kisselev 1979]; 9-(2'-Hydroxyethyl)adenine [Kisselev 1979]; 9-(2'-Hydroxyethyl)adenine triphosphate [Kisselev 1979]; 9-(3'-Hydroxypropyl)adenine [Kisselev 1979]; 9-(3'-Hydroxypropyl)adenine triphosphate [Kisselev 1979]; 9-(4'-Hydroxybutyl)adenine [Kisselev 1979]; 9-(4'-Hydroxybutyl)adenine triphosphate [Kisselev 1979]; adenine [Kisselev 1979]; adenosine [Kisselev 1979]; Adenosine-5'-(beta-bromoethane phosphonate) [Kisselev 1979]; Adenosine-5'-(beta-bromoethanediphosphonate) [Kisselev 1979]; Adenosine-5'-(beta-chloroethyl phosphate) [Kisselev 1979]; Adenosine-5'-chloromethylphosphonate (ATP-diphosphate exchange, reversible, incompetitive) [Kisselev 1979]; alpha,beta-methylene-ATP [Kisselev 1979]; beta-Indolyl propionic acid [Kisselev 1979]; beta-indolylacetic acid [Kisselev 1979]; beta-Indolylpyruvic acid [Kisselev 1979]; beta-Methyl-DL-tryptophan (ATP-diphosphate exchange) [Kisselev 1979]; D-tryptophan [Kisselev 1979]; diethyl dicarbonate (substrates protect, completely reactivated by hydroxylamine) [Kisselev 1979]; DL-Tryptophanyl hydroxamate (ATP-diphosphate exchange) [Kisselev 1979]; gamma-(n-Azidoanilide)-ATP [Kisselev 1979]; Mixed anhydride of ADP and mesithylenecarboxylic acid [Kisselev 1979]; Mixed anhydride of AMP and mesithylenecarboxylic acid [Kisselev 1979]; N-acetyl-L-tryptophan [Kisselev 1979]; N-Formyl-L-tryptophan [Kisselev 1979]; NEM [Kisselev 1979]; tryptamine [Kisselev 1979]; 1,10-phenanthroline [Kisselev 1981]
KM in Bos taurus: 0.22 mM for ATP (aminoacylation) [Merkulova 1994]; 1 mM for P1,P3-bis(5'-adenosyl)triphosphate (aminoacylation, ammonia) [Merkulova 1994]; 0.00038 mM for tRNATrp (enzyme form TRS108, tRNA esterification) [Lemaire 1975]; 0.00045 mM for Trp (enzyme form TRS82, tryptophan-dependent ATP-diphosphate exchange) [Lemaire 1975]; 0.0005 mM for Trp (enzyme form TRS108, tryptophan-dependent ATP-diphosphate exchange) [Lemaire 1975]; 0.0008 mM for tRNATrp (enzyme form TRS82, tRNA esterification) [Lemaire 1975]; 0.0025 mM for Trp (enzyme form TRS108, tRNA esterification) [Lemaire 1975]; 0.005 mM for Trp (enzyme form TRS82, tRNA esterification) [Lemaire 1975]; 0.15 mM for ATP (enzyme form TRS108, tRNA esterification) [Lemaire 1975]; 0.5 mM for ATP (enzyme form TRS82, tRNA esterification) [Lemaire 1975]; 2 mM for ATP (enzyme form TRS108 and TRS92) [Lemaire 1975]; 2 mM for ATP (tryptophan-dependent ATP-diphosphate exchange) [Lemaire 1975, Kisselev 1979]; kinetic parameters of tryptophan-dependent ATP-diphosphate exchange reaction [Favorova 1975]; 0.00012 mM for tRNATrp (aminoacylation) [Kisselev 1979]; 0.5 mM for ATP (diphosphate, tryptophan-dependent ATP-diphosphate exchange) [Kisselev 1979]
Specific activity in Bos taurus: 1.45 µmol/min/mg [Kisselev 1979]
Function in Bos taurus: tryptophanyl-tRNA synthetase (TrpRS) exists in two forms: a full-length TrpRS and a mini TrpRS. Both human and bovine mini TrpRSs inhibit VEGF-induced endothelial migration, whereas zebrafish mini TrpRS and Arabidopsis thaliana wild-type TrpRS do not. The bovine full-length TrpRS has no effect on VEGF-stimulated HUVEC chemotaxis [Nakamoto 2016]; physiological function (aminoacyl-tRNA synthetases catalyze the first step of protein synthesis, which comprises the aminoacylation of their cognate tRNAs. Noncanonical functions distinct from aminoacylation are reported) [Nakamoto 2016]
Localisation in Bos taurus: cytoplasm [Nakamoto 2016]
Source tissue in Bos taurus: heart [Kisselev 1993]; kidney [Kisselev 1993]; liver [Kisselev 1993]; pancreas (2-3% of the total soluble protein) [Kisselev 1993, Sallafranque 1986]; pancreas [Merkulova 1994, Lemaire 1975, Favorova 1975, Kisselev 1979, Fournier 1987]; cerebellum (about 0.2% of total soluble protein) [Sallafranque 1986]; cerebral cortex (about 0.2% of total soluble protein) [Sallafranque 1986]; duodenum (about 0.2% of total soluble protein) [Sallafranque 1986]; heart (about 0.02% of total soluble protein) [Sallafranque 1986]; kidney (about 0.02% of total soluble protein) [Sallafranque 1986]; liver (about 0.02% of total soluble protein) [Sallafranque 1986]; spleen (about 0.2% of total soluble protein) [Sallafranque 1986]; stomach (about 0.2% of total soluble protein) [Sallafranque 1986]
Variants in Bos taurus: E438A (TrpRS single mutant) [Wakasugi 2010b]; R135H (TrpRS single mutant) [Wakasugi 2010b]; R135H/E438A (TrpRS double mutant, binds with Zn2+ or heme to enhance its aminoacylation activity) [Wakasugi 2010b]; bovine mini TrpRS lacks the first 52 amino acids [Nakamoto 2016]
Subunits in Bos taurus: dimer (2 * 54000, enzyme form TRS108, SDS-PAGE) [Lemaire 1975]; dimer (2 * 60000, SDS-PAGE) [Kisselev 1979]
Molecular weight in Bos taurus: multiple forms, possible the minor low MW forms (MW 82000 and 85000) are formed by limited proteolysis of the major form (MW 108000) [Lemaire 1975]; 54000 Da (2 * 54000, enzyme form TRS108, SDS-PAGE) [Lemaire 1975]; 70000-83000 Da (enzyme form TRS82, gel filtration, equilibrium sedimentation, gel electrophoresis) [Lemaire 1975]; 88000 Da (enzyme form TRS88, gel electrophoresis) [Lemaire 1975]; 108000 Da (gel filtration, enzyme form TRS108, equilibrium sedimentation) [Lemaire 1975]; 60000 Da (2 * 60000, SDS-PAGE) [Kisselev 1979]; 120000 Da (gel filtration) [Kisselev 1979]
pH optimum in Bos taurus: 8 [Fournier 1987]; 7.5 (aminoacylation assay at) [Nakamoto 2016]
pH range in Bos taurus: 7.5 (aminoacylation assay) [Wakasugi 2010b]
Temperature optimum in Bos taurus: 20 °C (aminoacylation assay) [Wakasugi 2010b]; 37 °C (in vivo assay at) [Nakamoto 2016]
Stability in Bos taurus: not markedly inactivated by repeated freezing and thawing [Kisselev 1979]
Storage in Bos taurus: -20°C, 5 mM phosphate buffer, pH 7, containing 300 mM KCl, 0.1 mM tryptophan, 0.1 mM EDTA and 1 mM mercaptoethanol [Lemaire 1975]; -10°C, in 30% ethylene glycol, stable for at least 6 months [Kisselev 1979]; -70°C, stable for at least 6 months [Kisselev 1979]; 4°C, enzyme concentration 0.5-4 mg/ml in 10 mM TrisHCl buffer, pH 7.5, 0.1 mM EDTA, 1 mM DTT, without tryptophan, stable for 1 week [Kisselev 1979]
Cloning in Bos taurus: into the vector pET20b for expression in Escherichia coli BL21DE3 cells [Wakasugi 2010b]; recombinant expression of wild-type and mutant enzymes in Escherichia coli [Nakamoto 2016]
Purification in Bos taurus: on a nickel affinity column [Wakasugi 2010b]; recombinant wild-type and mutant enzymes from Escherichia coli [Nakamoto 2016]

Enzyme: EC 6.1.1.2: tryptophan-tRNA ligase.
Names used in Homo sapiens: TrpRS [Ewalt 2002, Paley 1999, Jorgensen 2000, Yu 2004, Liu 2004, Xu 2001, Wakasugi 2005, Yang 2004, Wakasugi 2007, Yang 2006, Paley 2007, Shen 2006, Guo 2007, Wakasugi 2010a, Ghanipour 2009, Wakasugi 2010b, Hansia 2009, Zhou 2010a, Nakamoto 2016]; Tryptophanyl-tRNA synthase [Ewalt 2002, Paley 1999, Jorgensen 2000, Yu 2004, Ivanova 1998, Liu 2004, Yang 2003, Xu 2001]; WRS [Ivanova 1998, Ahn 2016]; T2-TrpRS [Tzima 2005]; mini-TrpRS (alternative splice variant) [Yang 2004]; Tryptophanyl-tRNA synthetase [Wakasugi 2007, Yang 2006, Paley 2007, Shen 2006, Guo 2007, Wakasugi 2010a, Ghanipour 2009, Wakasugi 2010b, Hjelm 2010, Zhou 2010a, Bhattacharyya 2010, Ahn 2016, Lee 2015, Nakamoto 2016]; hTrpRS [Shen 2008, Hansia 2009, Bhattacharyya 2010]; trytophanyl-tRNA synthetase [Shen 2008]; mini tryptophanyl-tRNA synthetase (truncated form) [Wakasugi 2010a]; tryptophanyl tRNA synthetase [Hansia 2009]; WARS (cytoplasmic form) [Hjelm 2010]; WARS2 (mitochondrial form) [Hjelm 2010]; T2-TrpRS (composed of residues 94-471 of TrpRS) [Zhou 2010a]; WARS [Ahn 2016]
Protein in Bos taurus: studied in [Kisselev 1993, Merkulova 1994, Favorova 1975, Kisselev 1979, Kisselev 1981, Sallafranque 1986, Fournier 1987, Wakasugi 2010b]; 3 different forms: TRS108, TRS82 and TRS85 [Lemaire 1975]; WARS1 (P17248) [Nakamoto 2016]
Names used in Bos taurus: TrpRS [Wakasugi 2010b, Nakamoto 2016]; Tryptophanyl-tRNA synthetase [Wakasugi 2010b, Nakamoto 2016]

References:
[Kisselev 1993] Kisselev, L.L. Mammalian tryptophanyl-tRNA synthetases (1993), Biochimie, 75, 1027-1039.
[Merkulova 1994] Merkulova, T.; Kovaleva, G.; Kisselev, L. P1,P3-bis(5'-adenosyl)triphosphate (Ap3A) as a substrate and product of mammalian tryptophanyl-tRNA synthetase (1994), FEBS Lett., 350, 287-290.
[Lemaire 1975] Lemaire,G.; Gros, C.; Epely, S.; Kaminski, M.; Labouesse, B. Multiple forms of tryptophanyl-tRNA synthetase from beef pancreas (1975), Eur. J. Biochem., 51, 237-252.
[Favorova 1975] Favorova, O.O.; Kochkina, L.L.; Meldrajs, J.A.; Kisselev, L.L.; Zinoviev, V.V.; Knorre, D.G.; Lavrik, O.I.; Malygin, E.G.; Nevinski, G.A. Kinetic parameters of tryptophan:tRNA ligase catalyzed ATP-[32P] pyrophosphate exchange as an approach to estimation of the order of substrate binding (1975), FEBS Lett., 56, 322-326.
[Kisselev 1979] Kisselev, L.L.; Favorova, O.O.; Kovaleva, G.K. Tryptophanyl-tRNA synthetase from beef pancreas (1979), Methods Enzymol., 54, 234-257.
[Kisselev 1981] Kisselev, L.L.; Favorova, O.O.; Nurbekov, M.K.; Dmitriyenko, S.G.; Engelhardt, W.A. Bovine tryptophanyl-tRNA synthetase. A zinc metalloenzyme (1981), Eur. J. Biochem., 120, 511-517.
[Sallafranque 1986] Sallafranque, M.; Garret, M.; Benedetto, J.P.; Fournier, M.; Labouesse, B.; Bonnet, J. Tryptophanyl-tRNA synthetase is a major soluble protein species in bovine pancreas (1986), Biochim. Biophys. Acta, 882, 192-199.
[Fournier 1987] Fournier, M.; Plantard, C.; Labouesse, B.; Labouesse, J. Binding stoichiometry of tRNATrp and tryptophanyl-tRNA synthetase from bovine pancreas under pH conditions of maximum activity. Analysis by ultracentrifugation, fluorescence quenching and chemical modification (1987), Biochim. Biophys. Acta, 916, 350-357.
[Ewalt 2002] Ewalt, K.L.; Schimmel, P. Activation of angiogenic signaling pathways by two human tRNA synthetases (2002), Biochemistry, 41, 13344-13349.
[Paley 1999] Paley, E.L. Tryptamine-mediated stabilization of tryptophanyl-tRNA synthetase in human cervical carcinoma cell line (1999), Cancer Lett., 137, 1-7.
[Jorgensen 2000] Jorgensen, R.; Sogaard, T.M.; Rossing, A.B.; Martensen, P.M.; Justesen, J. Identification and characterization of human mitochondrial tryptophanyl-tRNA synthetase (2000), J. Biol. Chem., 275, 16820-16826.
[Yu 2004] Yu, Y.; Liu, Y.; Shen, N.; Xu, X.; Xu, F.; Jia, J.; Jin, Y.; Arnold, E.; Ding, J. Crystal structure of human tryptophanyl-tRNA synthetase catalytic fragment: insights into substrate recognition, tRNA binding, and angiogenesis activity (2004), J. Biol. Chem., 279, 8378-8388.
[Ivanova 1998] Ivanova, Y.L.; Cherni, N.E.; Narovlyanskii, A.N.; Amchenkova, A.M.; Turpaev, K.T.; Popenko, V.I. Distribution of tryptophanyl-tRNA synthetase in interferon-treated human monocytes (1998), Mol. Biol., 32, 736-742.
[Liu 2004] Liu, J.; Shue, E.; Ewalt, K.L.; Schimmel, P. A new gamma-interferon-inducible promoter and splice variants of an anti-angiogenic human tRNA synthetase (2004), Nucleic Acids Res., 32, 719-727.
[Yang 2003] Yang, X.L.; Otero, F.J.; Skene, R.J.; McRee, D.E.; Schimmel, P.; de Pouplana, L.R. Crystal structures that suggest late development of genetic code components for differentiating aromatic side chains (2003), Proc. Natl. Acad. Sci. USA, 100, 15376-15380.
[Xu 2001] Xu, F.; Jia, J.; Jin, Y.; Wang, D.T. High-level expression and single-step purification of human tryptophanyl-tRNA synthetase (2001), Protein Expr. Purif., 23, 296-300.
[Wakasugi 2005] Wakasugi, K.; Nakano, T.; Morishima, I. Oxidative stress-responsive intracellular regulation specific for the angiostatic form of human tryptophanyl-tRNA synthetase (2005), Biochemistry, 44, 225-232.
[Tzima 2005] Tzima, E.; Reader, J.S.; Irani-Tehrani, M.; Ewalt, K.L.; Schwartz, M.A.; Schimmel, P. VE-cadherin links tRNA synthetase cytokine to anti-angiogenic function (2005), J. Biol. Chem., 280, 2405-2408.
[Kise 2004] Kise, Y.; Lee, S.W.; Park, S.G.; Fukai, S.; Sengoku, T.; Ishii, R.; Yokoyama, S.; Kim, S.; Nureki, O. A short peptide insertion crucial for angiostatic activity of human tryptophanyl-tRNA synthetase (2004), Nat. Struct. Mol. Biol., 11, 149-156.
[Yang 2004] Yang, X.L.; Schimmel, P.; Ewalt, K.L. Relationship of two human tRNA synthetases used in cell signaling (2004), Trends Biochem. Sci., 29, 250-256.
[Wakasugi 2007] Wakasugi, K. Human tryptophanyl-tRNA synthetase binds with heme to enhance its aminoacylation activity (2007), Biochemistry, 46, 11291-11298.
[Yang 2006] Yang, X.L.; Otero, F.J.; Ewalt, K.L.; Liu, J.; Swairjo, M.A.; Koehrer, C.; RajBhandary, U.L.; Skene, R.J.; McRee, D.E.; Schimmel, P. Two conformations of a crystalline human tRNA synthetase-tRNA complex: implications for protein synthesis (2006), EMBO J., 25, 2919-2929.
[Paley 2007] Paley, E.L.; Denisova, G.; Sokolova, O.; Posternak, N.; Wang, X.; Brownell, A.L. Tryptamine induces tryptophanyl-tRNA synthetase-mediated neurodegeneration with neurofibrillary tangles in human cell and mouse models (2007), Neuromolecular Med., 9, 55-82.
[Shen 2006] Shen, N.; Guo, L.; Yang, B.; Jin, Y.; Ding, J. Structure of human tryptophanyl-tRNA synthetase in complex with tRNATrp reveals the molecular basis of tRNA recognition and specificity (2006), Nucleic Acids Res., 34, 3246-3258.
[Guo 2007] Guo, L.T.; Chen, X.L.; Zhao, B.T.; Shi, Y.; Li, W.; Xue, H.; Jin, Y.X. Human tryptophanyl-tRNA synthetase is switched to a tRNA-dependent mode for tryptophan activation by mutations at V85 and I311 (2007), Nucleic Acids Res., 35, 5934-5943.
[Shen 2008] Shen, N.; Zhou, M.; Yang, B.; Yu, Y.; Dong, X.; Ding, J. Catalytic mechanism of the tryptophan activation reaction revealed by crystal structures of human tryptophanyl-tRNA synthetase in different enzymatic states (2008), Nucleic Acids Res., 36, 1288-1299.
[Wakasugi 2010a] Wakasugi, K. An exposed cysteine residue of human angiostatic mini tryptophanyl-tRNA synthetase (2010), Biochemistry, 49, 3156-3160.
[Ghanipour 2009] Ghanipour, A.; Jirstroem, K.; Ponten, F.; Glimelius, B.; Pahlman, L.; Birgisson, H. The prognostic significance of tryptophanyl-tRNA synthetase in colorectal cancer (2009), Cancer Epidemiol. Biomarkers Prev., 18, 2949-2956.
[Wakasugi 2010b] Wakasugi, K. Species-specific differences in the regulation of the aminoacylation activity of mammalian tryptophanyl-tRNA synthetases (2010), FEBS Lett., 584, 229-232.
[Hansia 2009] Hansia, P.; Ghosh, A.; Vishveshwara, S. Ligand dependent intra and inter subunit communication in human tryptophanyl tRNA synthetase as deduced from the dynamics of structure networks (2009), Mol. Biosyst., 5, 1860-1872.
[Hjelm 2010] Hjelm, B.; Fernandez, C.D.; Loefblom, J.; Stahl, S.; Johannesson, H.; Rockberg, J.; Uhlen, M. Exploring epitopes of antibodies toward the human tryptophanyl-tRNA synthetase (2010), N. Biotechnol., 27, 129-137.
[Zhou 2010a] Zhou, Q.; Kapoor, M.; Guo, M.; Belani, R.; Xu, X.; Kiosses, W.B.; Hanan, M.; Park, C.; Armour, E.; Do, M.H.; Nangle, L.A.; Schimmel, P.; Yang, X.L. Orthogonal use of a human tRNA synthetase active site to achieve multifunctionality (2010), Nat. Struct. Mol. Biol., 17, 57-61.
[Bhattacharyya 2010] Bhattacharyya, M.; Ghosh, A.; Hansia, P.; Vishveshwara, S. Allostery and conformational free energy changes in human tryptophanyl-tRNA synthetase from essential dynamics and structure networks (2010), Proteins, 78, 506-517.
[Ahn 2016] Ahn, Y.H.; Park, S.; Choi, J.J.; Park, B.K.; Rhee, K.H.; Kang, E.; Ahn, S.; Lee, C.H.; Lee, J.S.; Inn, K.S.; Cho, M.L.; Park, S.H.; Park, K.; Park, H.J.; Lee, J.H.; Park, J.W.; Kwon, N.H.; Shim, H.; Han, B.W.; Kim, P.; Lee, J.Y.; Jeon, Y.; Huh, J.W.; Jin, M.; Kim, S. Secreted tryptophanyl-tRNA synthetase as a primary defence system against infection (2016), Nat. Microbiol., 2, 16191 .
[Lee 2015] Lee, C.W.; Chang, K.P.; Chen, Y.Y.; Liang, Y.; Hsueh, C.; Yu, J.S.; Chang, Y.S.; Yu, C.J. Overexpressed tryptophanyl-tRNA synthetase, an angiostatic protein, enhances oral cancer cell invasiveness (2015), Oncotarget, 6, 21979-21992 .
[Nakamoto 2016] Nakamoto, T.; Miyanokoshi, M.; Tanaka, T.; Wakasugi, K. Identification of a residue crucial for the angiostatic activity of human mini tryptophanyl-tRNA synthetase by focusing on its molecular evolution (2016), Sci. Rep., 6, 24750 .